Calcitriol (part 5 of 9)
Homo sapiens, Comparative Toxicogenomics Database, MeSH D002117

- [Testosterone co-treated with Calcitriol] results in increased expression of GPR37L1 mRNA (PMID 21592394)
- [Testosterone co-treated with Calcitriol] results in decreased expression of GPSM2 mRNA (PMID 21592394)
- Calcitriol promotes the reaction [salinomycin results in increased expression of GPX1 mRNA] (PMID 35914560)
- [Testosterone co-treated with Calcitriol] results in increased expression of GPX2 mRNA (PMID 21592394)
- [Testosterone co-treated with Calcitriol] results in increased expression of GREB1 mRNA (PMID 21592394)
- [Testosterone co-treated with Calcitriol] results in increased expression of GRK5 mRNA (PMID 21592394)
- [Testosterone co-treated with Calcitriol] results in increased expression of GSN mRNA (PMID 21592394)
- [Testosterone co-treated with Calcitriol] results in increased expression of GSTM1 mRNA (PMID 21592394)
- [Testosterone co-treated with Calcitriol] results in increased expression of GSTM2 mRNA (PMID 21592394)
- [Testosterone co-treated with Calcitriol] results in decreased expression of GTSE1 mRNA (PMID 21592394)
- [Testosterone co-treated with Calcitriol] results in decreased expression of H1-5 mRNA (PMID 21592394)
- [Testosterone co-treated with Calcitriol] results in decreased expression of H2AC16 mRNA (PMID 21592394)
- [salinomycin co-treated with Calcitriol] results in decreased expression of H2AX mRNA (PMID 35914560)
- [Testosterone co-treated with Calcitriol] results in decreased expression of H2AX mRNA (PMID 21592394)
- [Testosterone co-treated with Calcitriol] results in decreased expression of H2BC17 mRNA (PMID 21592394)
- [Testosterone co-treated with Calcitriol] results in increased expression of H2BC5 mRNA (PMID 21592394)
- [Testosterone co-treated with Calcitriol] results in decreased expression of H3C1 mRNA (PMID 21592394)
- [Testosterone co-treated with Calcitriol] results in increased expression of H3C4 mRNA (PMID 21592394)
- [Testosterone co-treated with Calcitriol] results in decreased expression of H4C3 mRNA (PMID 21592394)
- [Testosterone co-treated with Calcitriol] results in increased expression of H4C8 mRNA (PMID 21592394)
- [Testosterone co-treated with Calcitriol] results in decreased expression of HASPIN mRNA (PMID 21592394)
- [Testosterone co-treated with Calcitriol] results in decreased expression of HAUS4 mRNA (PMID 21592394)
- [Testosterone co-treated with Calcitriol] results in decreased expression of HAUS5 mRNA (PMID 21592394)
- [Testosterone co-treated with Calcitriol] results in decreased expression of HAUS6 mRNA (PMID 21592394)
- [Testosterone co-treated with Calcitriol] results in decreased expression of HAUS7 mRNA (PMID 21592394)
- [Testosterone co-treated with Calcitriol] results in decreased expression of HAUS8 mRNA (PMID 21592394)
- [Testosterone co-treated with Calcitriol] results in increased expression of HBEGF mRNA (PMID 21592394)
- [Testosterone co-treated with Calcitriol] results in increased expression of HBP1 mRNA (PMID 21592394)
- [Testosterone co-treated with Calcitriol] results in increased expression of HDAC11 mRNA (PMID 21592394)
- [Testosterone co-treated with Calcitriol] results in increased expression of HDDC2 mRNA (PMID 21592394)
- [Testosterone co-treated with Calcitriol] results in increased expression of HECW2 mRNA (PMID 21592394)
- [Testosterone co-treated with Calcitriol] results in decreased expression of HELLS mRNA (PMID 21592394)
- [Testosterone co-treated with Calcitriol] results in decreased expression of HEPACAM mRNA (PMID 21592394)
- [Testosterone co-treated with Calcitriol] results in decreased expression of HEPN1 mRNA (PMID 21592394)
- [Testosterone co-treated with Calcitriol] results in increased expression of HES1 mRNA (PMID 21592394)
- [Testosterone co-treated with Calcitriol] results in increased expression of HES2 mRNA (PMID 21592394)
- [Testosterone co-treated with Calcitriol] results in increased expression of HHIPL2 mRNA (PMID 21592394)
- [Testosterone co-treated with Calcitriol] results in increased expression of HIBCH mRNA (PMID 21592394)
- [Testosterone co-treated with Calcitriol] results in increased expression of HIPK2 mRNA (PMID 21592394)
- [Testosterone co-treated with Calcitriol] results in decreased expression of HIRIP3 mRNA (PMID 21592394)
- [Testosterone co-treated with Calcitriol] results in decreased expression of HJURP mRNA (PMID 21592394)
- [Testosterone co-treated with Calcitriol] results in increased expression of HLA-E mRNA (PMID 21592394)
- [Testosterone co-treated with Calcitriol] results in decreased expression of HLF mRNA (PMID 21592394)
- [Testosterone co-treated with Calcitriol] results in decreased expression of HMGB1 mRNA (PMID 21592394)
- [Testosterone co-treated with Calcitriol] results in decreased expression of HMGB2 mRNA (PMID 21592394)
- [Testosterone co-treated with Calcitriol] results in increased expression of HMGCS1 mRNA (PMID 21592394)
- [Testosterone co-treated with Calcitriol] results in decreased expression of HMMR mRNA (PMID 21592394)
- Calcitriol promotes the reaction [sodium arsenite results in increased expression of HMOX1 protein] (PMID 37968493)
- [Testosterone co-treated with Calcitriol] results in increased expression of HMOX1 mRNA (PMID 21592394)
- [Calcitriol binds to and results in increased activity of VDR protein] results in decreased activity of [HNF4A protein co-treated with PPARGC1A protein] (PMID 19106115)
- Calcitriol promotes the reaction [MAPK1 protein results in increased phosphorylation of HNF4A protein] (PMID 20371703)
- Calcitriol promotes the reaction [MAPK3 protein results in increased phosphorylation of HNF4A protein] (PMID 20371703)
- Calcitriol promotes the reaction [VDR protein binds to HNF4A protein] (PMID 20371703)
- MAPK1 protein promotes the reaction [Calcitriol promotes the reaction [VDR protein binds to HNF4A protein]] (PMID 20371703)
- MAPK3 protein promotes the reaction [Calcitriol promotes the reaction [VDR protein binds to HNF4A protein]] (PMID 20371703)
- NCOA1 protein promotes the reaction [Calcitriol promotes the reaction [VDR protein binds to HNF4A protein]] (PMID 20371703)
- NCOR1 protein inhibits the reaction [Calcitriol promotes the reaction [VDR protein binds to HNF4A protein]] (PMID 20371703)
- NCOR2 protein inhibits the reaction [Calcitriol promotes the reaction [VDR protein binds to HNF4A protein]] (PMID 20371703)
- PPARGC1A protein promotes the reaction [Calcitriol promotes the reaction [VDR protein binds to HNF4A protein]] (PMID 20371703)
- U 0126 inhibits the reaction [Calcitriol promotes the reaction [MAPK1 protein results in increased phosphorylation of HNF4A protein]] (PMID 20371703)
- U 0126 inhibits the reaction [Calcitriol promotes the reaction [MAPK3 protein results in increased phosphorylation of HNF4A protein]] (PMID 20371703)
- U 0126 inhibits the reaction [MAPK1 protein promotes the reaction [Calcitriol promotes the reaction [VDR protein binds to HNF4A protein]]] (PMID 20371703)
- U 0126 inhibits the reaction [MAPK3 protein promotes the reaction [Calcitriol promotes the reaction [VDR protein binds to HNF4A protein]]] (PMID 20371703)
- [Testosterone co-treated with Calcitriol] results in decreased expression of HNRNPA1 mRNA (PMID 21592394)
- [Calcitriol binds to VDR protein] which binds to HOXA10 promoter (PMID 16632680)
- [Calcitriol binds to VDR protein] which results in increased expression of HOXA10 mRNA (PMID 16632680)
- [Testosterone co-treated with Calcitriol] results in decreased expression of HOXA5 mRNA (PMID 21592394)
- [Testosterone co-treated with Calcitriol] results in increased expression of HPGD mRNA (PMID 21592394)
- [Testosterone co-treated with Calcitriol] results in decreased expression of HPRT1 mRNA (PMID 21592394)
- HR protein inhibits the reaction [Calcitriol results in increased activity of VDR protein] (PMID 22466564)
- HR protein inhibits the reaction [Calcitriol results in increased activity of VDR protein mutant form] (PMID 22466564)
- trichostatin A inhibits the reaction [HR protein inhibits the reaction [Calcitriol results in increased activity of VDR protein]] (PMID 22466564)
- [Testosterone co-treated with Calcitriol] results in increased expression of HRCT1 mRNA (PMID 21592394)
- [Testosterone co-treated with Calcitriol] results in decreased expression of HROB mRNA (PMID 21592394)
- [Calcitriol co-treated with Cortisone] results in increased expression of HSD11B1 mRNA (PMID 19918113)
- [Testosterone co-treated with Calcitriol] results in increased expression of HSD11B2 mRNA (PMID 21592394)
- [Testosterone co-treated with Calcitriol] results in increased expression of HSD17B11 mRNA (PMID 21592394)
- Ketoconazole promotes the reaction [Calcitriol results in increased expression of HSD17B2 mRNA] (PMID 12040012)
- [Testosterone co-treated with Calcitriol] results in increased expression of HSD17B2 mRNA (PMID 21592394)
- [Testosterone co-treated with Calcitriol] results in increased expression of HSD3B1 mRNA (PMID 21592394)
- [Testosterone co-treated with Calcitriol] results in increased expression of HSH2D mRNA (PMID 21592394)
- [Calcitriol co-treated with salinomycin] results in increased expression of HSPA5 mRNA (PMID 35914560)
- Calcitriol promotes the reaction [salinomycin results in increased expression of HSPA5 mRNA] (PMID 35914560)
- [Testosterone co-treated with Calcitriol] results in increased expression of HSPB8 mRNA (PMID 21592394)
- [Testosterone co-treated with Calcitriol] results in increased expression of HTR2C mRNA (PMID 21592394)
- [Testosterone co-treated with Calcitriol] results in decreased expression of HTRA2 mRNA (PMID 21592394)
- Calcitriol inhibits the reaction [TNF protein results in increased expression of ICAM1 protein] (PMID 34255241)
- [Testosterone co-treated with Calcitriol] results in increased expression of IFI35 mRNA (PMID 21592394)
- Calcitriol inhibits the reaction [isopentenyl pyrophosphate results in increased expression of IFNG protein] (PMID 15879110)
- [Testosterone co-treated with Calcitriol] results in increased expression of IGF1R mRNA (PMID 21592394)
- [Testosterone co-treated with Calcitriol] results in increased expression of IGFBP1 mRNA (PMID 21592394)
- [Calcitriol co-treated with Genistein] results in increased expression of IGFBP3 mRNA (PMID 15955619)
- [Calcitriol co-treated with Metribolone] results in increased expression of IGFBP3 mRNA (PMID 16825320)
- [Testosterone co-treated with Calcitriol] results in decreased expression of IGSF9 mRNA (PMID 21592394)
- [Testosterone co-treated with Calcitriol] results in increased expression of IKBKE mRNA (PMID 21592394)
- [Calcitriol co-treated with Tetradecanoylphorbol Acetate co-treated with Lipopolysaccharides co-treated with IL13 protein] affects the phosphorylation of STAT6 protein (PMID 26091108)
- [Calcitriol co-treated with Tetradecanoylphorbol Acetate co-treated with Lipopolysaccharides co-treated with IL13 protein co-treated with IL4 protein] affects the phosphorylation of STAT6 protein (PMID 26091108)
- [Calcitriol co-treated with Tetradecanoylphorbol Acetate co-treated with Lipopolysaccharides co-treated with IL13 protein co-treated with Nanotubes, Carbon] affects the phosphorylation of STAT6 protein (PMID 26091108)
- [Calcitriol co-treated with Tetradecanoylphorbol Acetate co-treated with Lipopolysaccharides co-treated with IL13 protein co-treated with Nanotubes, Carbon co-treated with IL4 protein] affects the phosphorylation of STAT6 protein (PMID 26091108)
- IL13 protein inhibits the reaction [[Calcitriol co-treated with Tetradecanoylphorbol Acetate co-treated with Lipopolysaccharides co-treated with Nanotubes, Carbon] affects the secretion of IL1B protein] (PMID 26091108)
- [Testosterone co-treated with Calcitriol] results in increased expression of IL17R mRNA (PMID 21592394)
- [Testosterone co-treated with Calcitriol] results in decreased expression of IL17RB mRNA (PMID 21592394)
- [Calcitriol co-treated with Lipopolysaccharides] results in increased expression of IL1B protein (PMID 1450407)
- [Calcitriol co-treated with Tetradecanoylphorbol Acetate co-treated with Lipopolysaccharides co-treated with Nanotubes, Carbon] affects the expression of IL1B mRNA (PMID 26091108)
- [Calcitriol co-treated with Tetradecanoylphorbol Acetate co-treated with Lipopolysaccharides co-treated with Nanotubes, Carbon] affects the expression of IL1B protein (PMID 26091108)
- [Calcitriol co-treated with Tetradecanoylphorbol Acetate co-treated with Lipopolysaccharides co-treated with Nanotubes, Carbon] affects the secretion of IL1B protein (PMID 26091108)
- Calcitriol inhibits the reaction [IL1B protein results in increased degradation of NFKBIA protein] (PMID 18515093)
- Calcitriol inhibits the reaction [IL1B protein results in increased phosphorylation of RELA protein] (PMID 18515093)
- IL4 protein inhibits the reaction [[Calcitriol co-treated with Tetradecanoylphorbol Acetate co-treated with Lipopolysaccharides co-treated with Nanotubes, Carbon] affects the secretion of IL1B protein] (PMID 26091108)
- Ketoconazole promotes the reaction [Calcitriol results in increased expression of IL1RL1 mRNA] (PMID 12040012)
- Calcitriol inhibits the reaction [IL2 protein results in increased phosphorylation of MAPK1 protein] (PMID 15879110)
- Calcitriol inhibits the reaction [IL2 protein results in increased phosphorylation of MAPK3 protein] (PMID 15879110)
- Calcitriol inhibits the reaction [isopentenyl pyrophosphate results in increased expression of IL2RA protein] (PMID 15879110)
- [Testosterone co-treated with Calcitriol] results in increased expression of IL2RG mRNA (PMID 21592394)
- [Testosterone co-treated with Calcitriol] results in increased expression of IL32 mRNA (PMID 21592394)
- [Calcitriol co-treated with Tetradecanoylphorbol Acetate co-treated with Lipopolysaccharides co-treated with IL4 protein] affects the phosphorylation of STAT6 protein (PMID 26091108)
- [Calcitriol co-treated with Tetradecanoylphorbol Acetate co-treated with Lipopolysaccharides co-treated with IL4 protein co-treated with Nanotubes, Carbon] affects the phosphorylation of STAT6 protein (PMID 26091108)
- [Testosterone co-treated with Calcitriol] results in increased expression of IL4R mRNA (PMID 21592394)
- Calcitriol inhibits the reaction [Mustard Gas results in increased secretion of IL6 protein] (PMID 12753408)
- [Testosterone co-treated with Calcitriol] results in increased expression of IL6ST mRNA (PMID 21592394)
- [Testosterone co-treated with Calcitriol] results in decreased expression of INCENP mRNA (PMID 21592394)
- [Testosterone co-treated with Calcitriol] results in increased expression of INSIG1 mRNA (PMID 21592394)
- [Testosterone co-treated with Calcitriol] results in increased expression of INSIG2 mRNA (PMID 21592394)
- [Testosterone co-treated with Calcitriol] results in decreased expression of IQGAP3 mRNA (PMID 21592394)
- [Testosterone co-treated with Calcitriol] results in increased expression of IRF7 mRNA (PMID 21592394)
- [Testosterone co-treated with Calcitriol] results in increased expression of ISG20 mRNA (PMID 21592394)
- [Testosterone co-treated with Calcitriol] results in increased expression of ISX mRNA (PMID 21592394)
- [Testosterone co-treated with Calcitriol] results in increased expression of ITGA2 mRNA (PMID 21592394)
- [Testosterone co-treated with Calcitriol] results in increased expression of ITGA3 mRNA (PMID 21592394)
- [Benzo(a)pyrene co-treated with Calcitriol] results in increased expression of ITGAM protein (PMID 29524502)
- [Cadmium co-treated with Calcitriol] results in increased expression of ITGAM protein (PMID 20868229)
- Calcitriol promotes the reaction [Curcumin results in increased expression of ITGAM] (PMID 9112257)
- Calcitriol promotes the reaction [MZF1 protein binds to ITGAM promoter] (PMID 18495781)
- N,N,N',N'-tetrakis(2-pyridylmethyl)ethylenediamine promotes the reaction [Calcitriol results in increased expression of ITGAM protein] (PMID 20089671)
- parthenolide promotes the reaction [Calcitriol results in increased expression of ITGAM protein] (PMID 20089671)
- parthenolide promotes the reaction [N,N,N',N'-tetrakis(2-pyridylmethyl)ethylenediamine promotes the reaction [Calcitriol results in increased expression of ITGAM protein]] (PMID 20089671)
- pyrithione promotes the reaction [N,N,N',N'-tetrakis(2-pyridylmethyl)ethylenediamine promotes the reaction [Calcitriol results in increased expression of ITGAM protein]] (PMID 20089671)
- salvin promotes the reaction [Calcitriol results in increased expression of ITGAM protein] (PMID 11504768)
- U 0126 inhibits the reaction [[Cadmium co-treated with Calcitriol] results in increased expression of ITGAM protein] (PMID 20868229)
- [Zinc co-treated with pyrithione] inhibits the reaction [N,N,N',N'-tetrakis(2-pyridylmethyl)ethylenediamine promotes the reaction [Calcitriol results in increased expression of ITGAM protein]] (PMID 20089671)
- [Testosterone co-treated with Calcitriol] results in increased expression of ITGB6 mRNA (PMID 21592394)
- [Testosterone co-treated with Calcitriol] results in increased expression of ITPKC mRNA (PMID 21592394)
- [Testosterone co-treated with Calcitriol] results in increased expression of ITPR1 mRNA (PMID 21592394)
- Testosterone promotes the reaction [Calcitriol results in increased expression of ITPR1 mRNA] (PMID 21592394)
- [Testosterone co-treated with Calcitriol] results in increased expression of IYD mRNA (PMID 21592394)
- [Testosterone co-treated with Calcitriol] results in increased expression of JMY mRNA (PMID 21592394)
- [Alitretinoin co-treated with Tretinoin co-treated with Calcitriol] results in increased expression of JUN protein (PMID 8950452)
- [Testosterone co-treated with Calcitriol] results in increased expression of KCND2 mRNA (PMID 21592394)
- [Testosterone co-treated with Calcitriol] results in increased expression of KCND3 mRNA (PMID 21592394)
- [Testosterone co-treated with Calcitriol] results in increased expression of KCNH2 mRNA (PMID 21592394)
- [Testosterone co-treated with Calcitriol] results in increased expression of KCNH6 mRNA (PMID 21592394)
- [Testosterone co-treated with Calcitriol] results in increased expression of KCNJ1 mRNA (PMID 21592394)
- [Testosterone co-treated with Calcitriol] results in decreased expression of KCNK5 mRNA (PMID 21592394)
- [Testosterone co-treated with Calcitriol] results in increased expression of KCNMB4 mRNA (PMID 21592394)
- [Testosterone co-treated with Calcitriol] results in increased expression of KCNN2 mRNA (PMID 21592394)
- [Testosterone co-treated with Calcitriol] results in increased expression of KDELR3 mRNA (PMID 21592394)
- [Testosterone co-treated with Calcitriol] results in decreased expression of KDM2B mRNA (PMID 21592394)
- Calcitriol promotes the reaction [sodium arsenite results in decreased expression of KEAP1 protein] (PMID 37968493)
- [Testosterone co-treated with Calcitriol] results in increased expression of KIAA0513 mRNA (PMID 21592394)
- [Testosterone co-treated with Calcitriol] results in decreased expression of KIF11 mRNA (PMID 21592394)
- [Testosterone co-treated with Calcitriol] results in decreased expression of KIF14 mRNA (PMID 21592394)
- [Testosterone co-treated with Calcitriol] results in decreased expression of KIF15 mRNA (PMID 21592394)
- [Testosterone co-treated with Calcitriol] results in decreased expression of KIF18A mRNA (PMID 21592394)
- [Testosterone co-treated with Calcitriol] results in decreased expression of KIF18B mRNA (PMID 21592394)
- [Testosterone co-treated with Calcitriol] results in decreased expression of KIF1B mRNA (PMID 21592394)
- [Testosterone co-treated with Calcitriol] results in decreased expression of KIF20A mRNA (PMID 21592394)
- [Testosterone co-treated with Calcitriol] results in decreased expression of KIF20B mRNA (PMID 21592394)
- [Testosterone co-treated with Calcitriol] results in decreased expression of KIF23 mRNA (PMID 21592394)
- [Testosterone co-treated with Calcitriol] results in decreased expression of KIF24 mRNA (PMID 21592394)
- [Testosterone co-treated with Calcitriol] results in decreased expression of KIF2C mRNA (PMID 21592394)
- [Testosterone co-treated with Calcitriol] results in decreased expression of KIF4A mRNA (PMID 21592394)
- [Testosterone co-treated with Calcitriol] results in decreased expression of KIF7 mRNA (PMID 21592394)
- [Testosterone co-treated with Calcitriol] results in decreased expression of KIFC1 mRNA (PMID 21592394)
- [Testosterone co-treated with Calcitriol] results in increased expression of KLF5 mRNA (PMID 21592394)
- [Testosterone co-treated with Calcitriol] results in increased expression of KLK2 mRNA (PMID 21592394)
- [Calcitriol co-treated with Testosterone] results in increased expression of KLK3 mRNA (PMID 21592394)
- Dihydrotestosterone promotes the reaction [Calcitriol results in increased secretion of KLK3 protein] (PMID 9231780)
- Ketoconazole promotes the reaction [Calcitriol results in increased expression of KLK6 mRNA] (PMID 26485663)
- [Testosterone co-treated with Calcitriol] results in increased expression of KLK6 mRNA (PMID 21592394)
- [Testosterone co-treated with Calcitriol] results in decreased expression of KNL1 mRNA (PMID 21592394)
- [Testosterone co-treated with Calcitriol] results in decreased expression of KNSTRN mRNA (PMID 21592394)
- [Testosterone co-treated with Calcitriol] results in decreased expression of KNTC1 mRNA (PMID 21592394)
- [Testosterone co-treated with Calcitriol] results in decreased expression of KPNA2 mRNA (PMID 21592394)
- [Testosterone co-treated with Calcitriol] results in increased expression of KREMEN1 mRNA (PMID 21592394)
- [Testosterone co-treated with Calcitriol] results in increased expression of KRT10 mRNA (PMID 21592394)
- [Testosterone co-treated with Calcitriol] results in increased expression of KRT16 mRNA (PMID 21592394)
- [Testosterone co-treated with Calcitriol] results in increased expression of KRT2 mRNA (PMID 21592394)
- [Testosterone co-treated with Calcitriol] results in increased expression of KRT80 mRNA (PMID 21592394)
- [Testosterone co-treated with Calcitriol] results in increased expression of LAMB3 mRNA (PMID 21592394)
- [Testosterone co-treated with Calcitriol] results in increased expression of LAT2 mRNA (PMID 21592394)
- [Testosterone co-treated with Calcitriol] results in decreased expression of LBR mRNA (PMID 21592394)
- [Testosterone co-treated with Calcitriol] results in decreased expression of LCORL mRNA (PMID 21592394)
- [Testosterone co-treated with Calcitriol] results in increased expression of LEPROT mRNA (PMID 21592394)
- [Testosterone co-treated with Calcitriol] results in decreased expression of LFNG mRNA (PMID 21592394)
- [Testosterone co-treated with Calcitriol] results in increased expression of LGALS9 mRNA (PMID 21592394)
- [Testosterone co-treated with Calcitriol] results in increased expression of LGALS9C mRNA (PMID 21592394)
- [Testosterone co-treated with Calcitriol] results in increased expression of LHFPL2 mRNA (PMID 21592394)
- [Testosterone co-treated with Calcitriol] results in increased expression of LHX4 mRNA (PMID 21592394)
- [Testosterone co-treated with Calcitriol] results in increased expression of LIFR mRNA (PMID 21592394)
- [Testosterone co-treated with Calcitriol] results in decreased expression of LIG1 mRNA (PMID 21592394)
- [Testosterone co-treated with Calcitriol] results in increased expression of LIMS1 mRNA (PMID 21592394)
- [Testosterone co-treated with Calcitriol] results in decreased expression of LIN7A mRNA (PMID 21592394)
- [Testosterone co-treated with Calcitriol] results in decreased expression of LIN9 mRNA (PMID 21592394)
- [Testosterone co-treated with Calcitriol] results in decreased expression of LMNB1 mRNA (PMID 21592394)
- [Testosterone co-treated with Calcitriol] results in increased expression of LMO2 mRNA (PMID 21592394)
- [Testosterone co-treated with Calcitriol] results in decreased expression of LPAL2 mRNA (PMID 21592394)
- [Testosterone co-treated with Calcitriol] results in decreased expression of LRFN2 mRNA (PMID 21592394)
- [Testosterone co-treated with Calcitriol] results in increased expression of LRIG1 mRNA (PMID 21592394)
- [Testosterone co-treated with Calcitriol] results in increased expression of LRP10 mRNA (PMID 21592394)
- [Testosterone co-treated with Calcitriol] results in decreased expression of LRR1 mRNA (PMID 21592394)
- [Testosterone co-treated with Calcitriol] results in decreased expression of LRRC45 mRNA (PMID 21592394)
- [Testosterone co-treated with Calcitriol] results in increased expression of LRRC75B mRNA (PMID 21592394)
- [Testosterone co-treated with Calcitriol] results in increased expression of LRRC8A mRNA (PMID 21592394)
- [Testosterone co-treated with Calcitriol] results in increased expression of LRRK1 mRNA (PMID 21592394)
- [Testosterone co-treated with Calcitriol] results in decreased expression of LRRN1 mRNA (PMID 21592394)
- [Testosterone co-treated with Calcitriol] results in increased expression of LSS mRNA (PMID 21592394)
- [Testosterone co-treated with Calcitriol] results in decreased expression of LUZP2 mRNA (PMID 21592394)
- [Testosterone co-treated with Calcitriol] results in increased expression of LXN mRNA (PMID 21592394)
- [Testosterone co-treated with Calcitriol] results in increased expression of LY96 mRNA (PMID 21592394)
- [Testosterone co-treated with Calcitriol] results in decreased expression of LYAR mRNA (PMID 21592394)
- [Testosterone co-treated with Calcitriol] results in decreased expression of MAD2L1 mRNA (PMID 21592394)
- [Testosterone co-treated with Calcitriol] results in increased expression of MAFF mRNA (PMID 21592394)
- [Testosterone co-treated with Calcitriol] results in increased expression of MALT1 mRNA (PMID 21592394)
- [Calcitriol co-treated with VDR protein] results in decreased expression of MAOA mRNA (PMID 27450565)
- [Testosterone co-treated with Calcitriol] results in increased expression of MAP3K10 mRNA (PMID 21592394)
- [Testosterone co-treated with Calcitriol] results in increased expression of MAP3K14 mRNA (PMID 21592394)
- [Testosterone co-treated with Calcitriol] results in decreased expression of MAP3K20 mRNA (PMID 21592394)
- [Calcitriol promotes the reaction [TXNIP protein binds to TNPO1 protein]] which results in increased activity of MAP3K5 protein (PMID 10843682)
- [Testosterone co-treated with Calcitriol] results in increased expression of MAP7D2 mRNA (PMID 21592394)
- Calcitriol inhibits the reaction [[sodium arsenite results in increased abundance of Arsenic] which results in increased phosphorylation of MAPK1 protein] (PMID 36504884)
- Calcitriol promotes the reaction [MAPK1 protein results in increased phosphorylation of RXRA protein] (PMID 20371703)
- Calcitriol promotes the reaction [MAPK1 protein results in increased phosphorylation of VDR protein] (PMID 20371703)
- Calcitriol results in increased phosphorylation of and results in increased activity of MAPK1 protein (PMID 12761878)
- RTKI cpd inhibits the reaction [Calcitriol results in increased phosphorylation of and results in increased activity of MAPK1 protein] (PMID 12761878)
- U 0126 inhibits the reaction [Calcitriol promotes the reaction [MAPK1 protein results in increased phosphorylation of RXRA protein]] (PMID 20371703)
- U 0126 inhibits the reaction [Calcitriol promotes the reaction [MAPK1 protein results in increased phosphorylation of VDR protein]] (PMID 20371703)
- [Testosterone co-treated with Calcitriol] results in increased expression of MAPK11 mRNA (PMID 21592394)
- Calcitriol inhibits the reaction [[sodium arsenite results in increased abundance of Arsenic] which results in increased phosphorylation of MAPK3 protein] (PMID 36504884)
- Calcitriol promotes the reaction [MAPK3 protein results in increased phosphorylation of RXRA protein] (PMID 20371703)
